RMI1
Organism: Homo sapiens
Identifier: Q9H9A7
Protein name: RecQ-mediated genome instability protein 1

Regulation collected from pathway and interaction resources:
- Signalling regulators without a cited paper, each activates RMI1: CSNK2A1 [PhosphoNetworks, Wang]
- AR (Androgen receptor) regulates transcription of RMI1 [HTRIdb; PMID 20610535]
- FOXP3 (Forkhead box protein P3) regulates transcription of RMI1 [HTRIdb; PMID 20554955]
- HIF1A (Hypoxia-inducible factor 1-alpha) regulates transcription of RMI1 [HTRIdb; PMID 19828020]
- Binding partners, no direction known: RMI2 [DIP, HINT, IntAct; PMID 20826341, 20826342, 20711169, 22392978, 29997244, 33961781]; RPA1 [HINT, SPIKE; PMID 15775963, 37668474, 17145710]; TOP3A [BioGRID, DIP, HINT, IntAct, Lit-BM-17, SPIKE; PMID 24509834, 16537486, 20826342, 15775963, 20711169, 33961781, 20064461, 20360068, 26186194, 17145710]

Intercellular roles and location: intracellular